# PDX1, Pdx1p (Saccharomyces cerevisiae S288c)

Lipid-related gene in the LIPID MAPS Proteome Database (LMP007190). Gene ID 853107. UniProt P16451.

Synonyms: -
Alternate names: Pdx1p
Function: Required for anchoring dihydrolipoamide dehydrogenase (E3) to the dihydrolipoamide transacetylase (E2) core of the pyruvate dehydrogenase complexes of eukaryotes. This specific binding is essential for a functional PDH complex.
Similarity: Belongs to the 2-oxoacid dehydrogenase family. {ECO:0000305}.
Similarity: Contains 1 lipoyl-binding domain. {ECO:0000255 PROSITE-ProRule:PRU01066, ECO:0000305}.
Subcellular Location: Mitochondrion matrix.
Subunit: Eukaryotic pyruvate dehydrogenase (PDH) complexes are organized as a core consisting of the oligomeric dihydrolipoamide acetyl-transferase (E2), around which are arranged multiple copies of pyruvate dehydrogenase (E1), dihydrolipoamide dehydrogenase (E3) and protein X (E3BP) bound by non-covalent bonds.
GO function: structural molecule activity (IDA); transferase activity, transferring acyl groups (IEA)
GO process: acetyl-CoA biosynthetic process from pyruvate (IDA)
GO component: mitochondrial pyruvate dehydrogenase complex (IDA)
Domains: 2-oxo acid dehydrogenase, lipoyl-binding site; Biotin/lipoyl attachment; E3-binding domain; Single hybrid motif